Type: complex
Organism: Homo sapiens

Curated causal relations that act on it:
- SAM complex (complex: MTX2, MTX1, SAMM50) up-regulates the activity of [this complex] by binding.
  Evidence (PMID 18423394): Homology searches led to the identification of human Sam50 that is required for the biogenesis of human Tom40 [69]. A similar involvement was reported for metaxin 1 and metaxin 2 [70], which are homologs of Sam37 and Sam35, respectively
- TOMM20 (Mitochondrial import receptor subunit TOM20 homolog) is a component of [this complex].
  Evidence (PMID 18331822; Homo sapiens, HeLa cell): The fungal preprotein translocase of the mitochondrial outer membrane (TOM complex) comprises import receptors Tom70, Tom20, and Tom22, import channel Tom40, and small Tom proteins Tom5, Tom6, and Tom7, which regulate TOM complex assembly. These components are conserved in mammals; unlike the other components, however, Tom5 and Tom6 remain unidentified in mammals. We immuno-isolated the TOM complex from HeLa cells expressing hTom22-FLAG and identified the human counterparts of Tom5 and Tom6, together with the other components including Tom7. These small Tom proteins are associated with Tom40 in the TOM complex.
- TOMM22 (Mitochondrial import receptor subunit TOM22 homolog) is a component of [this complex].
  Evidence (PMID 18331822; Homo sapiens, HeLa cell): The fungal preprotein translocase of the mitochondrial outer membrane (TOM complex) comprises import receptors Tom70, Tom20, and Tom22, import channel Tom40, and small Tom proteins Tom5, Tom6, and Tom7, which regulate TOM complex assembly. These components are conserved in mammals; unlike the other components, however, Tom5 and Tom6 remain unidentified in mammals. We immuno-isolated the TOM complex from HeLa cells expressing hTom22-FLAG and identified the human counterparts of Tom5 and Tom6, together with the other components including Tom7. These small Tom proteins are associated with Tom40 in the TOM complex.
- TOMM40 (Mitochondrial import receptor subunit TOM40 homolog) is a component of [this complex].
  Evidence (PMID 18331822; Homo sapiens, HeLa cell): The fungal preprotein translocase of the mitochondrial outer membrane (TOM complex) comprises import receptors Tom70, Tom20, and Tom22, import channel Tom40, and small Tom proteins Tom5, Tom6, and Tom7, which regulate TOM complex assembly. These components are conserved in mammals; unlike the other components, however, Tom5 and Tom6 remain unidentified in mammals. We immuno-isolated the TOM complex from HeLa cells expressing hTom22-FLAG and identified the human counterparts of Tom5 and Tom6, together with the other components including Tom7. These small Tom proteins are associated with Tom40 in the TOM complex.
- TOMM5 (Mitochondrial import receptor subunit TOM5 homolog) is a component of [this complex].
  Evidence (PMID 18331822; Homo sapiens, HeLa cell): The fungal preprotein translocase of the mitochondrial outer membrane (TOM complex) comprises import receptors Tom70, Tom20, and Tom22, import channel Tom40, and small Tom proteins Tom5, Tom6, and Tom7, which regulate TOM complex assembly. These components are conserved in mammals; unlike the other components, however, Tom5 and Tom6 remain unidentified in mammals. We immuno-isolated the TOM complex from HeLa cells expressing hTom22-FLAG and identified the human counterparts of Tom5 and Tom6, together with the other components including Tom7. These small Tom proteins are associated with Tom40 in the TOM complex.
- TOMM6 (Mitochondrial import receptor subunit TOM6 homolog) is a component of [this complex].
  Evidence (PMID 18331822; Homo sapiens, HeLa cell): The fungal preprotein translocase of the mitochondrial outer membrane (TOM complex) comprises import receptors Tom70, Tom20, and Tom22, import channel Tom40, and small Tom proteins Tom5, Tom6, and Tom7, which regulate TOM complex assembly. These components are conserved in mammals; unlike the other components, however, Tom5 and Tom6 remain unidentified in mammals. We immuno-isolated the TOM complex from HeLa cells expressing hTom22-FLAG and identified the human counterparts of Tom5 and Tom6, together with the other components including Tom7. These small Tom proteins are associated with Tom40 in the TOM complex.
- TOMM7 (Mitochondrial import receptor subunit TOM7 homolog) is a component of [this complex].
  Evidence (PMID 18331822; Homo sapiens, HeLa cell): The fungal preprotein translocase of the mitochondrial outer membrane (TOM complex) comprises import receptors Tom70, Tom20, and Tom22, import channel Tom40, and small Tom proteins Tom5, Tom6, and Tom7, which regulate TOM complex assembly. These components are conserved in mammals; unlike the other components, however, Tom5 and Tom6 remain unidentified in mammals. We immuno-isolated the TOM complex from HeLa cells expressing hTom22-FLAG and identified the human counterparts of Tom5 and Tom6, together with the other components including Tom7. These small Tom proteins are associated with Tom40 in the TOM complex.
- TOMM70 (Mitochondrial import receptor subunit TOM70) is a component of [this complex].
  Evidence (PMID 18331822; Homo sapiens, HeLa cell): The fungal preprotein translocase of the mitochondrial outer membrane (TOM complex) comprises import receptors Tom70, Tom20, and Tom22, import channel Tom40, and small Tom proteins Tom5, Tom6, and Tom7, which regulate TOM complex assembly. These components are conserved in mammals; unlike the other components, however, Tom5 and Tom6 remain unidentified in mammals. We immuno-isolated the TOM complex from HeLa cells expressing hTom22-FLAG and identified the human counterparts of Tom5 and Tom6, together with the other components including Tom7. These small Tom proteins are associated with Tom40 in the TOM complex.

Regulated entity: TOM40 complex
Identifier: SIGNOR-C421
Members: TOMM70, TOMM40, TOMM20, TOMM5, TOMM6, TOMM22, TOMM7